Curated chemical-gene interactions, Comparative Toxicogenomics Database
Organism: Rattus norvegicus

Interactions in context:
- the compound inhibits the reaction [Benzo(a)pyrene results in increased expression of NPPA mRNA] (PMID 19889059)
- the compound inhibits the reaction [Benzo(a)pyrene results in increased expression of NPPB mRNA] (PMID 19889059)
- the compound inhibits the reaction [POMC protein affects the abundance of 20-hydroxy-5,8,11,14-eicosatetraenoic acid] (PMID 19458537)
- the compound inhibits the reaction [naringenin inhibits the reaction [Glucose results in decreased expression of PPARA protein]] (PMID 31063766)
- the compound inhibits the reaction [naringenin inhibits the reaction [Glucose results in decreased expression of PPARB protein]] (PMID 31063766)
- the compound inhibits the reaction [naringenin inhibits the reaction [Glucose results in decreased expression of PPARG protein]] (PMID 31063766)

Effects on cell and tissue processes:
- the compound affects calcium-activated potassium channel activity, in Brain, Astrocytes, Cells, Cultured (PMID 27174801)
- the compound inhibits the reaction [naringenin inhibits the reaction [Glucose results in decreased cellular metabolic process]], in Kidney Tubules, Epithelial Cells, Cell Line (PMID 31063766)
- the compound results in decreased epoxygenase P450 pathway, in Kidney, Blood Vessels (PMID 28899749)
- [the compound results in decreased epoxygenase P450 pathway] which results in decreased chemical synthesis of 20-hydroxy-5,8,11,14-eicosatetraenoic acid, in Kidney, Blood Vessels (PMID 28899749)
- the compound results in decreased positive regulation of vasoconstriction, in Kidney Glomerulus, Arterioles (PMID 25007877)
- the compound results in decreased regulation of blood pressure, in Kidney Glomerulus, Capillaries (PMID 25007877)
- Cyclosporine inhibits the reaction [the compound promotes the reaction [Carbachol results in increased vasodilation]], in Kidney, Blood Vessels (PMID 28899749)
- the compound promotes the reaction [Carbachol results in increased vasodilation], in Kidney, Blood Vessels (PMID 28899749)
- Nifedipine inhibits the reaction [Cyclosporine inhibits the reaction [the compound promotes the reaction [Carbachol results in increased vasodilation]]], in Kidney, Blood Vessels (PMID 28899749)
- Nifedipine inhibits the reaction [the compound promotes the reaction [Carbachol results in increased vasodilation]], in Kidney, Blood Vessels (PMID 28899749)
- Verapamil inhibits the reaction [the compound promotes the reaction [Carbachol results in increased vasodilation]], in Kidney, Blood Vessels (PMID 28899749)

Compound: HET0016 (MeSH C000708209)
